Stat3 Signaling Pathway (SMP0067587, PW068597)

Organism: Homo sapiens
Category: Protein Pathway / Gene Regulatory; Cytokine Signaling; Cellular Response

Description
The STAT3 signalling pathway is a pathway activated by many different cytokines. It has also been found to be activated by many carcinogens. Cytokines are small proteins. These proteins are released by some of the cells in the immune system, and are vital to signalling pathways in the body of mammals. STAT3 is very important in the activation of the expression of certain mediators in the liver. STAT3 binds at the phosphotyrosine receptor which in turn phosphorylates tyrosine 705 at the C-terminal domain of STAT3, activating STAT3. If a receptor is missing tyrosine-kinase activity it will find tyrosine-kinases that are associated to the receptor, including JAK and Src when it is time for ligand engagement. Thanks to this recruitment, STAT3 is phosphorylated through the tyrosine phosphorylation cascade. This means that STAT3 is now activated, and its compounds disconnect from the receptor site, and relocate to the nucleus. Once there, the compounds bind to DNA response elements, and take part in many processes against target genes, such as apoptosis and cell proliferation, regulating their transcription.

Reactions
1. Transport: Signal transducer and activator of transcription 3 (STAT3) [Cytoplasm] => Signal transducer and activator of transcription 3 (STAT3) [Nucleus]

Regulation
[Non-receptor tyrosine-protein kinase TYK2:Phosphate] activates (+) Signal transducer and activator of transcription 3 (STAT3)
Serine/threonine-protein kinase mTOR (MTOR) activates (+) Signal transducer and activator of transcription 3 (STAT3)
[Phosphate:Tyrosine-protein kinase JAK1] activates (+) Signal transducer and activator of transcription 3 (STAT3)
Mitogen-activated protein kinase 1 (MAPK1) activates (+) Signal transducer and activator of transcription 3 (STAT3)

Proteins
Mitogen-activated protein kinase 1 (MAPK1, P28482); Serine/threonine-protein kinase mTOR (MTOR, P42345); Non-receptor tyrosine-protein kinase TYK2 (TYK2, P29597); Tyrosine-protein kinase JAK1 (JAK1, P23458); Signal transducer and activator of transcription 3 (STAT3, P40763)

Metabolites
Phosphate

References
PMID 24388873, PMID 21441118, PMID 9630560, PMID 10688651, PMID 12359225, PMID 2216457, PMID 15489334, PMID 1386289, PMID 19361440, PMID 1848670